Reaction: N-acetyl-D-muramate 6-phosphate phosphohydrolase
KEGG reaction R11785

Equation:
N-Acetylmuramic acid 6-phosphate + H2O <=> N-Acetylmuramate + Orthophosphate

Compounds:
  H2O (C00001, H2O)
  Orthophosphate (C00009, H3PO4)
  N-Acetylmuramate (C02713, C11H19NO8)
  N-Acetylmuramic acid 6-phosphate (C16698, C11H20NO11P)

Substrate-product pairs:
  N-Acetylmuramate / N-Acetylmuramic acid 6-phosphate (RC00017)

Pathways:
  Amino sugar and nucleotide sugar metabolism (map00520)
  Metabolic pathways (map01100)
  Biosynthesis of nucleotide sugars (map01250)

Modules:
  UDP-MurNAc biosynthesis, anhMurNAc => UDP-MurNAc (M00996)

Enzymes:
  N-acetyl-D-muramate 6-phosphate phosphatase (EC 3.1.3.105)

Orthologs:
  N-acetyl-D-muramate 6-phosphate phosphatase (mupP, K22292)

Cross-references:
  RHEA: 53731
